# 3-hydroxyacyl-thioester dehydratase, animal type
KEGG ortholog K22540
Symbol: HTD2
EC: 4.2.1.-

## Reactions catalysed
(3R)-3-Hydroxybutanoyl-[acyl-carrier protein] <=> But-2-enoyl-[acyl-carrier protein] + H2O (R04428)
(3R)-3-Hydroxydecanoyl-[acyl-carrier protein] <=> trans-Dec-2-enoyl-[acp] + H2O (R04535)
(3R)-3-Hydroxyoctanoyl-[acyl-carrier protein] <=> trans-Oct-2-enoyl-[acp] + H2O (R04537)
(3R)-3-Hydroxypalmitoyl-[acyl-carrier protein] <=> trans-Hexadec-2-enoyl-[acp] + H2O (R04544)
(3R)-3-Hydroxytetradecanoyl-[acyl-carrier protein] <=> trans-Tetradec-2-enoyl-[acp] + H2O (R04568)
(3R)-3-Hydroxyhexanoyl-[acyl-carrier protein] <=> trans-Hex-2-enoyl-[acp] + H2O (R04954)
(3R)-3-Hydroxydodecanoyl-[acyl-carrier protein] <=> trans-Dodec-2-enoyl-[acp] + H2O (R04965)
(3R)-3-Hydroxyacyl-[acyl-carrier protein] <=> trans-2,3-Dehydroacyl-[acyl-carrier protein] + H2O (R10208)

## Pathways
Fatty acid biosynthesis (map00061)
Metabolic pathways (map01100)
Fatty acid metabolism (map01212)

## Modules
Fatty acid biosynthesis in mitochondria, animals (M00873)

## Genes in model organisms
Homo sapiens (human): HTD2
Mus musculus (house mouse): Htd2

## References
Autio KJ et al. An ancient genetic link between vertebrate mitochondrial fatty acid synthesis and RNA processing. FASEB J 22:569-78 (2008) doi:10.1096/fj.07-8986
